Dejerine-Sottas Disease (disorder)
Organism: Homo sapiens
Source: DisGeNet, disease

Members (6):
AMACR, EGR2, GJB1, MPZ, PMP22, PRX